MNXR173200: Cellobiose:oxygen 1-oxidoreductase

Reaction: D-cellobiono-1,5-lactone (MNXM2353) + H2O2 (MNXM732620) = alpha-cellobiose (MNXM726889) + O2 (MNXM735438)
Mass and charge balanced.
EC numbers: 1.1.99.18 (cellobiose dehydrogenase (acceptor))

The same reaction in each source database:
- ModelSEED rxn15197 (Cellobiose:oxygen 1-oxidoreductase; R01442): O2 + alpha-Cellobiose = H2O2 + Cellobiose-1,5-lactone
